Target: SFTPC
Organism: Homo sapiens
Identifier: P11686
Protein name: Surfactant protein C

Regulation collected from pathway and interaction resources:
- FOXP1 (Forkhead box protein P1) acts on SFTPC [SPIKE; PMID 11358962]
- Signalling regulators without a cited paper, each activates SFTPC: PLAGL2 [Wang]
- PLAGL2 (Zinc finger protein PLAGL2) induces transcription of SFTPC [ExTRI, GEREDB, SIGNOR, TRRUST, DoRothEA confidence D; PMID 15361364, 17618602, 18655774, 19574421]
- ETV5 (ETS translocation variant 5) induces transcription of SFTPC [ExTRI, NTNU.Curated; PMID 16613858]
- FOXP1 (Forkhead box protein P1) induces transcription of SFTPC [ExTRI, TFe, DoRothEA confidence A; PMID 11358962]
- Binding partners, no direction known: CXCL9 [HuRI, IntAct; PMID 25416956, 31515488, 32296183]; GPX8 [HINT, HuRI, IntAct; PMID 33961781, 32296183]; PVR [HINT, IntAct; PMID 33961781, 32296183]; SEC22A [HuRI, IntAct; PMID 25416956, 32296183]; SFTPC [HINT, HuRI, IntAct; PMID 22308375, 25910212, 25416956, 31515488, 32296183]; SYNE4 [HINT, IntAct; PMID 25910212]; TMEM79 [HINT, HuRI, IntAct; PMID 25910212, 26871637, 25416956, 31515488, 32296183]

Intercellular roles and location: ecm, extracellular, intracellular, secreted, transmembrane, transmembrane predicted